Possible Homo sapiens genes, matched automatically to the figure's text: IRS1, TSC1, RHEB, PDK1, DEPTOR, TTI1, TFEB, ULK1, SGK1

Caption: The mTOR signaling pathway and its important regulatory functions are shown. Activated mTORC1 results in increased protein synthesis via downstream effectors S6K1 and 4EBP1. AKT-mediated activation of NF-κB increases gene expression followed by cytokine and chemokine production. Rapamycin acts as the inhibitor of mTORC1 (acute inhibition) and mTORC2 (chronic inhibition) that is crucial for affecting of the downstream pathway. Abbreviations: 4EBP1, eukaryotic translation initiation factor 4E-binding protein 1; AKT, protein kinase B; AMPK, 5’-adenosine monophosphate-activated protein kinase; CaMKKβ, Ca2+/calmodulin-dependent protein kinase kinase-β; DEPTOR, DEP domain-containing mTOR-interacting protein; FKBP12, FK506-binding protein of 12 kDa; GF, growth factors; IRS1, insulin receptor substrate 1; LKB1, liver kinase B1; NF-κB, nuclear factor kappa-light-chain-enhancer of activated B cells; mLST8, mammalian lethal with SEC13 protein 8; mSIN1, mammalian SAPK interacting protein 1; PDK1, 3-phosphoinositide-dependent protein kinase 1; PI3K, phosphatidylinositol 3-kinase; PIP2, phosphatidylinositol (4,5)-bisphosphate; PIP3, phosphatidylinositol (3,4,5)-trisphosphate; PKC-α, protein kinase C alpha; PRAS40, proline-rich AKT substrate of 40 kDa; PROTOR, protein observed with rictor; RAPTOR, regulatory associated protein of mTOR; Rheb, ras homolog enriched in brain; RICTOR, rapamycin-insensitive companion of mTOR; RTK, receptor tyrosine kinase; S6K1, ribosomal protein S6 kinase 1; SGK1, serum- and glucocorticoid-induced kinase 1; SREBP, sterol regulatory element binding protein 1; TAK1, TGF-β activated kinase 1; TEL2, telomere maintenance 2; TFEB, transcription factor EB; TSC1 and 2, tuberous sclerosis complex 1 and 2; TTI1, TEL2-interacting protein 1; ULK1, Unc-51 like autophagy activating kinase. Figure was created with BioRender.com.
Paper: Rapamycin: Drug Repurposing in SARS-CoV-2 Infection. Jiri Patocka, et al. Pharmaceuticals (Basel). 2021 Mar;14(3):217. PMC8001969, F4
Pathway figure: MTOR signaling pathway and its important regulatory functions are shown
